Caption: Schematic of the impact of cofed water on catalyst surface modification during CMD. (a) carbon nanotube growth pathway in the absence of water; (b) pathway with water at the initial stage; (c) pathway with water at the steady stage
Paper: The Kinetic Consequences
of Water on Catalytic Methane
Pyrolysis. Phuong T. Nguyen, et al. ACS Catal. 2026 Feb 26;16(6). PMC13010252, F7
Pathway figure: The impact of cofed water on catalyst surface modification during CMD
